Arylamine N-acetyltransferase 2 (gene NAT2, UniProt A9X7U6, HMDBP11518, locus 8p22)

Organism: Homo sapiens
Type: enzyme
General function: Involved in acetyltransferase activity
Domains: Acetyltransf_2 (PF00797)

Reactions:
Acetyl-CoA+an arylamine = Coenzyme A+an N-acetylarylamine (experimental data)
Paraxanthine = 5-Acetylamino-6-formylamino-3-methyluracil (experimental data; R07940)
reaction R08036 (experimental data)
reaction R08248 (experimental data)
reaction R08250 (experimental data)

Associated metabolites:
3-Aminosalicylic acid

Gene Ontology:
Function: catalytic activity; transferase activity; transferase activity, transferring acyl groups; transferase activity, transferring acyl groups other than amino-acyl groups; acyltransferase activity; acetyltransferase activity
Process: metabolic process

References:
PMID 18304320